How Aging and Oxidative Stress Influence the Cytopathic and Inflammatory Effects of SARS-CoV-2 Infection: The Role of Cellular Glutathione and Cysteine Metabolism
How Aging and Oxidative Stress Influence the Cytopathic and Inflammatory Effects of SARS-CoV-2 Infection: The Role of Cellular Glutathione and Cysteine Metabolism. Francesco Galli, et al. Antioxidants (Basel). 2022 Jul;11(7):1366. PMC9311797, F1

SARS-CoV-2 infection interferes with the bidirectional flux of cellular thiols (cystine-cysteine cycle) and glutathione metabolism. Cells actively control their redox state and the redox homeostasis of the extracellular environment, synthesizing the tripeptide glutathione and maintaining it in its reduced form (GSH). This latter process relies on the glycolytic activity of the Pentose Phosphate Shunt (PPP) that supports reducing equivalents (under the form of the pyridine coenzyme NADPH) to GSH-reductase (GR). The de novo biosynthesis process of glutathione depends on the cellular availability of Cys. Adequate Cys levels are provided through the diet and the trans-sulfuration pathway and reach the cells by means of the cystine-cysteine cycle. This cycle and the efflux mechanisms of cellular thiols maintain GSH, Cys, and the other LMW thiols available in the extracellular milieu for the reaction with protein thiols (left insert) and for the intercellular metabolism of GSH. At the same time, this cycle participates in the homeostatic control of the redox gradient existing between cells and extracellular fluids of tissues (right insert). The viral replication process implies an increased incorporation of cellular Cys in the viral proteins, thus reducing its availability for the biosynthesis of GSH and the redistribution of cellular thiols to the extracellular compartment. Aging conspires with SARS-CoV-2 infection to promote these changes in the metabolism of thiols, which may increase the risk of degenerative complications and severe COVID-19.
